MNXR96083: Aspartate glutamate transporter

Reaction: L-aspartate [side 1] + L-glutamate [side 2] = L-aspartate [side 2] + L-glutamate [side 1]
Mass and charge balanced. Transport between compartments.

The same reaction in each source database:
- BiGG ASPGLU2m (Aspartate glutamate transporter): L-Aspartate [cytosol] + L-Glutamate [mitochondrion] = L-Glutamate [cytosol] + L-Aspartate [mitochondrion]
- BiGG ASPGLUtp (Aspartate glutamate peroxisomal shuttle): L-Glutamate [cytosol] + L-Aspartate [peroxisome] = L-Aspartate [cytosol] + L-Glutamate [peroxisome]
- Rhea 76307: L-aspartate(in) + L-glutamate(out) = L-aspartate(out) + L-glutamate(in)
- ModelSEED rxn09865 (aspartate-glutamate peroxisomal shuttle; ASPGLUtp; Aspartate-glutamate transporter; aspartate-glutamate shuttle): L-Glutamate [outside] + L-Aspartate [inside] = L-Glutamate [inside] + L-Aspartate [outside]
- ModelSEED rxn13231 (Aspartate-glutamate transporter; ASPGLU2m; aspartate-glutamate shuttle): L-Glutamate [inside] + L-Aspartate [outside] = L-Glutamate [outside] + L-Aspartate [inside]
